# Gamma-glutamyltranspeptidase 1 (GGT1, UniProt P19440)

Organism: Homo sapiens
EC: 2.3.2.2; 3.4.19.13; 3.4.19.14

## Function
Initiates extracellular glutathione (GSH) breakdown, provides cells with a local cysteine supply and contributes to maintain intracellular GSH level. It is part of the cell antioxidant defense mechanism. Catalyzes the transfer of the glutamyl moiety of glutathione to amino acids and dipeptide acceptors. Alternatively, glutathione can be hydrolyzed to give Cys-Gly and gamma glutamate. Isoform 3 seems to be inactive.

## Reactions catalysed
Glutathione + Water <=> Cysteinylglycine + L-Glutamic acid
Glutathione + L-Amino acid => Cysteinylglycine + (5-L-Glutamyl)-L-amino acid
Se-Methylselenocysteine => γ-Glutamyl-Se-methylselenocysteine
Leukotriene C4 + Water => Leukotriene D4 + L-Glutamic acid

## Transport
L-Amino acid [Extracellular Space] + Glutathione [Cytoplasm] => Cysteinylglycine [Cytoplasm] + (5-L-Glutamyl)-L-amino acid [Cytoplasm]; enzyme in Cell Membrane